DHPS (deoxyhypusine synthase)
Signalling relations curated in SPIKE. Organism: Homo sapiens.

- Upstream: ATM regulates (effect not stated) DHPS by phosphorylation [Matsuoka 2007, PMID 17525332]
- Upstream: ATR regulates (effect not stated) DHPS by phosphorylation. Stokes et al (Comb Lab) [Stokes 2007, PMID 18077418]
- Interacts with: KPNA5 (IP) [PMID 16713569]; ARF6 (Y2H) [PMID 17145710, 17353931]; KPNA6 (IP) [PMID 16713569]; NUDT18 (Y2H) [PMID 16189514, 17145710]; RPL9 (IP) [PMID 16189514]; EIF5A2 (IP) [PMID 16189514]; NIF3L1 (IP) [PMID 16189514, 16713569]; EIF5A (IP) [PMID 16189514]